EC 3.2.2.9: adenosylhomocysteine nucleosidase (BRENDA) (part 1 of 4)
Reaction: S-adenosyl-L-homocysteine + H2O = S-(5-deoxy-D-ribos-5-yl)-L-homocysteine + adenine
Class: Hydrolases > Glycosylases > Hydrolysing N-glycosyl compounds
Synonyms: (adoHcy)/methylthioadenosine nucleosidase, 5'-methyladenosine nucleosidase, 5'-methylthioadenosine nucleosidase, 5'-methylthioadenosine nucleosidases, 5'-methylthioadenosine/S-adenosylhomocysteine, 5'-methylthioadenosine/S-adenosylhomocysteine nucleosidase, 5'-methylthioadenosine/S-adenosylhomocysteine nucleosidase 2, 5-methylthioadenosine/S-adenosylhomocysteine nucleosidase, adenosylhomocysteine/methylthioadenosine nucleosidase, adoHcy/MeSAdo nucleosidase, adoHcy/MTA nucleosidase, Bgp, Bgp protein, Cj0117, glycosaminoglycan-binding protein, K. pneumoniae MTA/SAH nucleosidase, methylthioadenosine nucleosidase, methylthioadenosine/S-adenosylhomocysteine nucleosidase, MKIGIIGA, MTA nucleosidase, MTA/AdoHcy nucleosidase, MTA/SAH nucleosidase, MTAN, MTAN1, MTAN2, MTN1, MTN2, nucleosidase, Pfs, Pfs protein, Pfs-2, S-adenosylhomocysteine nucleosidase, S-adenosylhomocysteine/5'-methylthioadenosine nucleosidase
BRENDA pathways: methionine metabolism; purine metabolism
KEGG pathways: Cysteine and methionine metabolism; Purine metabolism
MetaCyc pathways: 5'-deoxyadenosine degradation II; L-cysteine biosynthesis VI (reverse transsulfuration); S-adenosyl-L-methionine salvage I; S-methyl-5'-thioadenosine degradation I; S-methyl-5'-thioadenosine degradation II; S-methyl-5'-thioadenosine degradation IV; adenine and adenosine salvage II; autoinducer AI-2 biosynthesis I; autoinducer AI-2 biosynthesis II (Vibrio)

Protein in Escherichia coli: studied in [Walker 1975, Duerre 1962, Ferro 1976, Duerre 1971, Della Ragione 1985, Cornell 1996a, Allart 1998, Cornell 1998, Allart 1999, Singh 2005a, Singh 2005b, Dorgan 2006, Guianvarch 2006, Siu 2011, Longshaw 2010, Parveen 2011, Clinch 2012, Wang 2012]; XL1-Blue, Top10F', GI728 [Cornell 1996b]; mtnN (P0AF12) [Lee 2003, Lee 2004, Lee 2005a, Lee 2005b, Han 2017]; bifunctional 5'-methylthioadenosine/S-adenosylhomocysteine nucleosidase [Singh 2006]; mtnN (P0AF14) [Siu 2008b]
Reaction and mechanism in Escherichia coli: S-adenosyl-L-homocysteine + H2O = S-(5-deoxy-D-ribos-5-yl)-L-homocysteine + adenine (mechanism) [Lee 2003]
Natural substrates and products in Escherichia coli: 5'-methylthioadenosine + H2O -> ? [Walker 1975, Duerre 1962, Ferro 1976, Duerre 1971, Della Ragione 1985, Cornell 1996a, Cornell 1996b, Allart 1998, Cornell 1998]; S-adenosyl-L-homocysteine + H2O -> ? [Walker 1975, Duerre 1962, Duerre 1971, Della Ragione 1985, Cornell 1996a, Cornell 1996b, Allart 1998, Cornell 1998]; S-adenosyl-L-homocysteine + H2O -> ? (rate of 5'-methylthioadenosine hydrolysis taken as 100%, relative activity 35%) [Ferro 1976]; S-adenosyl-L-homocysteine + H2O -> S-(5-deoxy-D-ribos-5-yl)-L-homocysteine + adenine [Cornell 1996b, Longshaw 2010, Parveen 2011, Clinch 2012, Wang 2012]; 5'-methylthioadenosine/S-adenosylhomocysteine nucleosidase is involved in quorum sensing, recycling 5'-methylthioadenosine from the polyamine pathway via adenine phosphoribosyltransferase and recycling 5-methylthioribose to methionine [Singh 2005b]; S-adenosyl-L-homocysteine + H2O -> adenine + 5-ribosyl-L-homocysteine [Siu 2011]; 5'-methylthioadenosine + H2O -> 5-methylthio-D-ribose + adenine [Longshaw 2010, Parveen 2011]; 5'-deoxyadenosine + H2O -> 5-deoxy-D-ribose + adenine [Parveen 2011]
Substrates and products in Escherichia coli: 5'-methylthioadenosine + H2O -> 5-methylthio-D-ribose + adenine [Walker 1975, Duerre 1962, Ferro 1976, Duerre 1971, Della Ragione 1985, Cornell 1996a, Allart 1998, Cornell 1998, Lee 2004, Lee 2005a, Singh 2005a, Singh 2005b, Singh 2006, Han 2017]; S-adenosyl-L-homocysteine + H2O -> adenine + S-ribosyl-L-homocysteine [Walker 1975, Duerre 1962, Duerre 1971, Cornell 1996a, Cornell 1996b, Allart 1998, Cornell 1998, Lee 2005a, Singh 2005b, Singh 2006, Siu 2008b]; 5'-ethylthioadenosine + H2O -> adenine + 5-ethylthio-D-ribose (rate of 5'-methylthioadenosine hydrolysis taken as 100%, relative activity 118%) [Ferro 1976]; 5'-n-propylthioadenosine + H2O -> adenine + 5-n-propylthioribose (rate of 5'-methylthioadenosine hydrolysis taken as 100%, relative activity 106%) [Ferro 1976]; S-adenosyl-L-homocysteine + H2O -> adenine + S-ribosyl-L-homocysteine (rate of 5'-methylthioadenosine hydrolysis taken as 100%, relative activity 35%) [Ferro 1976]; 5'-isobutylthioadenosine + H2O -> adenine + 5-isobutylthioribose (rate of 5'-methylthioadenosine hydrolysis taken as 100%, relative activity 52%) [Della Ragione 1985]; S-2-aza-adenosylhomocysteine + H2O -> 2-azaadenine + 5-(S-L-homocysteinyl)ribose (rate of 5'-methylthioadenosine hydrolysis taken as 100%, relative activity 27%) [Della Ragione 1985]; S-adenosyl-D-homocysteine + H2O -> adenine + 5-(S-D-homocysteinyl)ribose (rate of 5'-methylthioadenosine hydrolysis taken as 100%, relative activity 26%) [Della Ragione 1985]; S-adenosyl-L-homocysteine + H2O -> adenine + S-ribosyl-L-homocysteine (rate of 5'-methylthioadenosine hydrolysis taken as 100%, relative activity 42%) [Della Ragione 1985]; S-adenosyl-L-homocysteine + H2O -> S-(5-deoxy-D-ribos-5-yl)-L-homocysteine + adenine (42% activity compared to 5'-methylthioadenosine) [Della Ragione 1985]; 5'-methylthioadenosine + H2O => 5-methylthio-D-ribose + adenine [Cornell 1996b]; 2'-deoxy-2'-fluoro-5'-deoxy-5'-(methylthio)adenosine + H2O -> adenine + ? (F-MeSAdo, slow substrate) [Allart 1998]; 2'-deoxymethylthioadenosine + H2O -> adenine + 2-deoxymethylthioribose (fairly good substrate) [Allart 1998, Allart 1999]; Three structures along the reaction coordinate of 5'-methylthioadenosine/S-adenosylhomocysteine nucleosidase are solved: Asp197Asn 5'-methylthioadenosine/S-adenosylhomocysteine nucleosidase/5'-methylthioadenosine complex, Glu12Gln 5'-methylthioadenosine/S-adenosylhomocysteine nucleosidase/5-methylthioribose/adenine complex, and wild-type 5'-methylthioadenosine/S-adenosylhomocysteine nucleosidase/glycerol complex. These structures provide insight into the conformational flexibility of the enzyme and nucleoside during catalysis [Lee 2005b]
Substrates and products in Escherichia coli: no substrate: adenosine, inosine [Singh 2006]
Inhibitors (-) in Escherichia coli: 5'-ethylthioadenosine (competitive inhibition) [Ferro 1976]; 5'-n-Propylthioadenosine (competitive inhibition) [Ferro 1976]; adenine [Ferro 1976, Cornell 1996b]; S-adenosylhomocysteine (competitive inhibition) [Ferro 1976]; 5'-Chloroformycin (powerful inhibitor) [Della Ragione 1985]; 5'-isobutylthio-3-deaza-adenosine (poor inhibitor) [Della Ragione 1985]; 5'-Isobutylthioinosine [Della Ragione 1985]; 5'-methylthio-3-deaza-adenosine (poor inhibitor) [Della Ragione 1985]; 5'-Methylthioformycin (powerful inhibitor) [Della Ragione 1985]; 5'-methylthiotubercidin (powerful inhibitor) [Della Ragione 1985]; 5'-n-butylthioinosine [Della Ragione 1985]; adenine (poor inhibitor) [Della Ragione 1985]; not inhibited by 5'-methylthioinosine, S-inosyl-L-homocysteine, S-guanosyl-L-homocysteine, S-N6-methyl-3-deaza-adenosyl-L-homocysteine, S-adenosyl-L-homocysteine dialdehyde, acyclic adenosyl-L-homocysteine, S-cytidylhomocysteine, hypoxanthine, guanine, and AMP [Della Ragione 1985]; S-8-aza-adenosyl-L-homocysteine (powerful inhibitor) [Della Ragione 1985]; S-8-aza-adenosylhomocysteine [Della Ragione 1985]; S-adenosyl-L-homocysteine sulfoxide (poor inhibitor) [Della Ragione 1985]; S-formycinylhomocysteine (powerful inhibitor) [Della Ragione 1985]; S-N6-dimethyl-3-deaza-adenosyl-L-homocysteine (poor inhibitor) [Della Ragione 1985]; S-Tubercidinylhomocysteine (powerful inhibitor) [Della Ragione 1985]; sinefungin (poor inhibitor) [Della Ragione 1985]; (p-bromophenyl)thioadenosine [Cornell 1996b]; (p-fluorophenyl)thioadenosine [Cornell 1996b]; 5'-(4-aminophenyl)thioadenosine [Cornell 1996b]; 5'-(4-bromophenyl)thioadenosine (moderate inhibitor) [Cornell 1996b]; 5'-(4-chlorophenyl)thioadenosine [Cornell 1996b]; 5'-(4-fluorophenyl)thioadenosine (moderate inhibitor) [Cornell 1996b]; 5'-(4-iodophenyl)thioadenosine [Cornell 1996b]; 5'-(4-nitrophenyl)thioadenosine (most potent inhibitor) [Cornell 1996b]; 5'-(p-nitrophenyl)thioadenosine (most potent inhibitor) [Cornell 1996b]; 5'-butylthioadenosine [Cornell 1996b]; 5'-Chloroadenosine [Cornell 1996b]; 5'-Chloroformycin (competitive inhibition) [Cornell 1996b]; 5'-dimethylthioadenosine [Cornell 1996b]; 5'-ethylthioadenosine [Cornell 1996b]; 5'-isobutylthioadenosine [Cornell 1996b]; 5'-Isopropylthioadenosine [Cornell 1996b]; 5'-Methylselenoadenosine [Cornell 1996b]; 5'-methylthioadenosine [Cornell 1996b]; 5'-Methylthioformycin (competitive inhibition) [Cornell 1996b]; 5'-methylthioinosine [Cornell 1996b]; 5'-methylthiotubercidin [Cornell 1996b, Lee 2003]
Inhibitors (-) in Escherichia coli: 5'-phenylthioadenosine (moderate inhibitor) [Cornell 1996b]; 5'-propylthioadenosine [Cornell 1996b]; 5'-purinothioadenosine [Cornell 1996b]; adenosine [Cornell 1996b]; carbocyclic 5'-methylthioadenosine [Cornell 1996b]; Formycin A [Cornell 1996b, Lee 2003]; not inhibited by 5-methylthioribose, 5-trifluoromethylthioribose, 5-(4-iodophenyl)thioribose, adenosine, erythro-9-(2-hydroxy-3-nonyl)adenine, and inosine [Cornell 1996b]; S-adenosyl-L-homocysteine (moderate inhibitor) [Cornell 1996b]; S-formycinylhomocysteine (competitive inhibition) [Cornell 1996b]; (5'R)-5'-deoxy-5'-methylthio-8,5'-cycloadenosine (competitive inhibition) [Allart 1998]; 2',3'-didehydromethylthioadenosine (competitive inhibition) [Allart 1998]; 3'-deoxy-methylthioadenosine (competitive inhibition) [Allart 1998]; adenine (recombinant MTA/SAH'ase (rMTAN)) [Cornell 1998]; the transition state structure of the enzyme predictes that transition state analogue inhibitors resembling 5'-methylthioadenosine with riboxacarbenium features in the ribosyl group and elevated pKa values in the leaving group adenine analogue would be powerful inhibitors [Singh 2005a]; (1S)-1-(9-deazaadenin-9-yl)-1,4-dideoxy-1,4-imino-5-(3-methylphenylthio)-D-ribitol [Singh 2005b]; (1S)-1-(9-deazaadenin-9-yl)-1,4-dideoxy-1,4-imino-5-(4-methylphenylthio)-D-ribitol [Singh 2005b]; (1S)-5-(4-chlorophenylthio)-1-(9-deaza-adenin-9-yl)-1,4-dideoxy-1,4-imino-D-ribitol [Singh 2005b]; (3R,4S)-1-[(9-deazaadenin-9-yl)methyl]-3-hydroxy-4-(methylthiomethyl)pyrrolidine [Singh 2005b]; (3R,4S)-4-(4-chlorophenyl-thiomethyl)-1-[(9-deazaadenin-9-yl)methyl]-3-hydroxypyrrolidine (potential antibiotic to interfere with the metabolic pathways involved in methylation, polyamine biosynthesis, methionine recycling, and quorum sensing pathways) [Singh 2005b]; (3R,4S)-4-(benzylthiomethyl)-1-[(9-deazaadenin-9-yl)methyl]-3-hydroxypyrrolidine [Singh 2005b]; 4-chlorophenylthio-4'-deaza-1'-aza-2'-deoxy-1'-(9-methylene)-immucillin-A [Singh 2006]; ethylthio-immucillin-A [Singh 2006]; methylthio-4'-deaza-1'-aza-2'-deoxy-1'-(9-methylene)-immucillin-A [Singh 2006]; methylthio-immucillin-A (weak) [Singh 2006]; p-tolylthio-immucillin-A [Singh 2006]; phenylthio-immucillin-A [Singh 2006]; (+/-)-cis-1-[(9-deazaadenin-9-yl)methyl]-4-ethyl-3-hydroxypyrrolidine [Longshaw 2010]; (+/-)-trans-1-[(9-deazaadenin-9-yl)methyl]-3-hydroxy-4-(1H-1,2,3-triazol-4-yl)pyrrolidine [Longshaw 2010]; (+/-)-trans-1-[(9-deazaadenin-9-yl)methyl]-3-hydroxy-4-(penta-3-yl)pyrrolidine [Longshaw 2010]
Inhibitors (-) in Escherichia coli: (+/-)-trans-1-[(9-deazaadenin-9-yl)methyl]-3-hydroxy-4-isobutylpyrrolidine [Longshaw 2010]; (+/-)-trans-1-[(9-deazaadenin-9-yl)methyl]-3-hydroxy-4-phenylpyrrolidine [Longshaw 2010]; (+/-)-trans-1-[(9-deazaadenin-9-yl)methyl]-3-hydroxy-4-vinylpyrrolidine [Longshaw 2010]; (+/-)-trans-1-[(9-deazaadenin-9-yl)methyl]-4-ethynyl-3-hydroxypyrrolidine [Longshaw 2010]; (+/-)-trans-4-(1-benzyl-1H-1,2,3-triazol-4-yl)-1-[(9-deazaadenin-9-yl)methyl]-3-hydroxypyrrolidine [Longshaw 2010]; (+/-)-trans-4-(cyclohexylmethyl)-1-[(9-deaza-adenin-9-yl)methyl]-3-hydroxypyrrolidine [Longshaw 2010]; (+/-)-trans-4-allyl-1-[(9-deazaadenin-9-yl)methyl]-3-hydroxypyrrolidine [Longshaw 2010]; (+/-)-trans-4-butyl-1-[(9-deazaadenin-9-yl)methyl]-3-hydroxypyrrolidine [Longshaw 2010]; (+/-)-trans-4-cyclopentyl-1-[(9-deazaadenin-9-yl)methyl]-3-hydroxypyrrolidine [Longshaw 2010]; (+/-)-trans-4-cyclopropyl-1-[(9-deazaadenin-9-yl)methyl]-3-hydroxypyrrolidine [Longshaw 2010]; (+/-)-trans-4-[3-(benzylthio)propyl]-1-[(9-deazaadenin-9-yl)-methyl]-3-hydroxypyrrolidine [Longshaw 2010]; (+/-)trans-1-[(9-deazaadenin-9-yl)methyl]-4-ethyl-3-hydroxypyrrolidine [Longshaw 2010]; (3R,4S)-1-[(9-deazaadenin-9-yl)methyl]-4-ethyl-3-hydroxypyrrolidine [Longshaw 2010]; (3R,4S)-4-butyl-1-[(9-deazaadenin-9-yl)methyl]-3-hydroxypyrrolidine [Longshaw 2010]; (3R,4S)-butylthio-5'-deaza-1'-aza-2'-deoxy-1'-(9-methylene)-immucillin [Longshaw 2010]; (3R,4S)-ethylthio-5'-deaza-1'-aza-2'-deoxy-1'-(9-methylene)-immucillin [Longshaw 2010]; (3R,4S)-methylthio-5'-deaza-1'-aza-2'-deoxy-1'-(9-methylene)-immucillin [Longshaw 2010]; (1S)-1-(9-deazaadenin-9-yl)-1,4-dideoxy-1,4-imino-5-methylthio-D-ribitol [Clinch 2012]; (2R)-2-[[(4-amino-5H-pyrrolo[3,2-d]pyrimidin-7-yl)methyl]amino]-3-(methylsulfanyl)propan-1-ol [Clinch 2012]; (2R)-2-[[(4-amino-5H-pyrrolo[3,2-d]pyrimidin-7-yl)methyl]amino]-3-[(hydroxymethyl)sulfanyl]propan-1-ol [Clinch 2012]; (2R,3R)-2-([[(4-amino-5H-pyrrolo[3,2-d]pyrimidin-7-yl)methyl](methyl)amino]methyl)-4-(methylsulfanyl)butane-1,3-diol [Clinch 2012]; (2R,3R)-2-[[(4-amino-5H-pyrrolo[3,2-d]pyrimidin-7-yl)methyl]amino]-4-(methylsulfanyl)butane-1,3-diol [Clinch 2012]; (2R,3S)-2-[[(4-amino-5H-pyrrolo[3,2-d]pyrimidin-7-yl)methyl]amino]-4-(methylsulfanyl)butane-1,3-diol [Clinch 2012]; (2R,3S)-4-[[(4-amino-5H-pyrrolo[3,2-d]pyrimidin-7-yl)methyl](methyl)amino]-3-[(methylsulfanyl)methyl]butane-1,2-diol [Clinch 2012]; (2S)-1-[[(4-amino-5H-pyrrolo[3,2-d]pyrimidin-7-yl)methyl]amino]-3-(methylsulfanyl)propan-2-ol [Clinch 2012]
Inhibitors (-) in Escherichia coli: (2S)-2-[[(1S)-1-(4-amino-5H-pyrrolo[3,2-d]pyrimidin-7-yl)-2-hydroxyethyl]amino]-3-(methylsulfanyl)propan-1-ol [Clinch 2012]; (2S)-2-[[(4-amino-5H-pyrrolo[3,2-d]pyrimidin-7-yl)methyl]amino]-3-[(hydroxymethyl)sulfanyl]propan-1-ol [Clinch 2012]; (2S,3R)-1-[[(4-amino-5H-pyrrolo[3,2-d]pyrimidin-7-yl)methyl](methyl)amino]-4-(methylsulfanyl)butane-2,3-diol [Clinch 2012]; (2S,3R)-2-[[(4-amino-5H-pyrrolo[3,2-d]pyrimidin-7-yl)methyl]amino]-4-(methylsulfanyl)butane-1,3-diol [Clinch 2012]; (2S,3R)-N-[(4-amino-5H-pyrrolo[3,2-d]pyrimidin-7-yl)methyl]-3,4-dihydroxy-2-[(methylsulfanyl)methyl]butan-1-aminium trifluoroacetate [Clinch 2012]; (2S,3S)-2-[[(4-amino-5H-pyrrolo[3,2-d]pyrimidin-7-yl)methyl]amino]-4-(methylsulfanyl)butane-1,3-diol [Clinch 2012]; (3R,4S)-1-[(9-deazaadenin-9-yl)methyl]3-hydroxy-4-methylthiomethylpyrrolidine [Clinch 2012]; 2-[[(4-amino-5H-pyrrolo[3,2-d]pyrimidin-7-yl)methyl]amino]-2-[(methylsulfanyl)methyl]propane-1,3-diol [Clinch 2012]; 2-[[(4-amino-5H-pyrrolo[3,2-d]pyrimidin-7-yl)methyl]amino]-3-(methylsulfanyl)propan-1-ol [Clinch 2012]; (3R,4S)-4-(1-butylthiomethyl)-1-[(9-deaza-adenin-9-yl)methyl]-3-hydroxypyrrolidine [Wang 2012]
Ki in Escherichia coli: 0.0000097 mM for S-formycinylhomocysteine (in 50 mM potassium phosphate buffer, pH 7.0, at 37°C) [Della Ragione 1985]; 0.000027 mM for 5'-Methylthioformycin (in 50 mM potassium phosphate buffer, pH 7.0, at 37°C) [Della Ragione 1985]; 0.000322 mM for 5'-Chloroformycin (in 50 mM potassium phosphate buffer, pH 7.0, at 37°C) [Della Ragione 1985]; 0.000928 mM for S-8-aza-adenosyl-L-homocysteine (in 50 mM potassium phosphate buffer, pH 7.0, at 37°C) [Della Ragione 1985]; 0.0019 mM for S-Tubercidinylhomocysteine (in 50 mM potassium phosphate buffer, pH 7.0, at 37°C) [Della Ragione 1985]; 0.0041 mM for 5'-methylthiotubercidin (in 50 mM potassium phosphate buffer, pH 7.0, at 37°C) [Della Ragione 1985]; 0.00002 mM for 5'-(4-nitrophenyl)thioadenosine (in 50 mM potassium phosphate (pH 7.0), at 37°C) [Cornell 1996b]; 0.00017 mM for 5'-(4-iodophenyl)thioadenosine (in 50 mM potassium phosphate (pH 7.0), at 37°C) [Cornell 1996b]; 0.00075 mM for 5'-methylthiotubercidin (in 50 mM potassium phosphate (pH 7.0), at 37°C) [Cornell 1996b]; 0.0024 mM for S-adenosyl-L-homocysteine (in 50 mM potassium phosphate (pH 7.0), at 37°C) [Cornell 1996b]; 0.01 mM for Formycin A (in 50 mM potassium phosphate (pH 7.0), at 37°C) [Cornell 1996b]; 0.3 mM for adenine (in 50 mM potassium phosphate (pH 7.0), at 37°C) [Cornell 1996b]; 0.000000000047 mM for (3R,4S)-4-(4-chlorophenyl-thiomethyl)-1-[(9-deazaadenin-9-yl)methyl]-3-hydroxypyrrolidine (25°C, pH 7.0, dissociation constant for the equilibrium complex of enzyme-inhibitor following slow-onset inhibition) [Singh 2005b]; 0.00000000046 mM for (3R,4S)-4-(benzylthiomethyl)-1-[(9-deazaadenin-9-yl)methyl]-3-hydroxypyrrolidine (25°C, pH 7.0, dissociation constant for the equilibrium complex of enzyme-inhibitor following slow-onset inhibition) [Singh 2005b]; 0.000000002 mM for (3R,4S)-1-[(9-deazaadenin-9-yl)methyl]-3-hydroxy-4-(methylthiomethyl)pyrrolidine (25°C, pH 7.0, dissociation constant for the equilibrium complex of enzyme-inhibitor following slow-onset inhibition) [Singh 2005b]; 0.000000002 mM for (1S)-5-(4-chlorophenylthio)-1-(9-deaza-adenin-9-yl)-1,4-dideoxy-1,4-imino-D-ribitol (25°C, pH 7.0,dissociation constant for the equilibrium complex of enzyme-inhibitor following slow-onset inhibition) [Singh 2005b]; 0.000000006 mM for (1S)-5-(4-chlorophenylthio)-1-(9-deaza-adenin-9-yl)-1,4-dideoxy-1,4-imino-D-ribitol (25°C, pH 7.0, dissociation constant for the equilibrium between enzyme and inhibitor before slow-onset inhibition) [Singh 2005b]
Ki in Escherichia coli: 0.000000008 mM for (1S)-1-(9-deazaadenin-9-yl)-1,4-dideoxy-1,4-imino-5-(4-methylphenylthio)-D-ribitol (25°C, pH 7.0, dissociation constant for the equilibrium between enzyme and inhibitor before slow-onset inhibition) [Singh 2005b]; 0.000000009 mM for (1S)-1-(9-deazaadenin-9-yl)-1,4-dideoxy-1,4-imino-5-(3-methylphenylthio)-D-ribitol (25°C, pH 7.0,dissociation constant for the equilibrium complex of enzyme-inhibitor following slow-onset inhibition) [Singh 2005b]; 0.000000015 mM for (1S)-1-(9-deazaadenin-9-yl)-1,4-dideoxy-1,4-imino-5-(3-methylphenylthio)-D-ribitol (25°C, pH 7.0, dissociation constant for the equilibrium between enzyme and inhibitor before slow-onset inhibition) [Singh 2005b]; 0.000000018 mM for (1S)-1-(9-deazaadenin-9-yl)-1,4-dideoxy-1,4-imino-5-(4-methylphenylthio)-D-ribitol (25°C, pH 7.0, dissociation constant for the equilibrium between enzyme and inhibitor before slow-onset inhibition) [Singh 2005b]; 0.000000026 mM for (3R,4S)-4-(4-chlorophenyl-thiomethyl)-1-[(9-deazaadenin-9-yl)methyl]-3-hydroxypyrrolidine (25°C, pH 7.0, dissociation constant for the equilibrium between enzyme and inhibitor before slow-onset inhibition) [Singh 2005b]; 0.000000028 mM for (3R,4S)-4-(benzylthiomethyl)-1-[(9-deazaadenin-9-yl)methyl]-3-hydroxypyrrolidine (25°C, pH 7.0, dissociation constant for the equilibrium between enzyme and inhibitor before slow-onset inhibition) [Singh 2005b]; 0.000000048 mM for (3R,4S)-1-[(9-deazaadenin-9-yl)methyl]-3-hydroxy-4-(methylthiomethyl)pyrrolidine (25°C, pH 7.0, dissociation constant for the equilibrium between enzyme and inhibitor before slow-onset inhibition) [Singh 2005b]; 0.00000036 mM for 4-chlorophenylthio-4'-deaza-1'-aza-2'-deoxy-1'-(9-methylene)-immucillin-A (pH 7.5, 25°C) [Singh 2006]; 0.000024 mM for methylthio-4'-deaza-1'-aza-2'-deoxy-1'-(9-methylene)-immucillin-A (pH 7.5, 25°C) [Singh 2006]; 0.00004 mM for ethylthio-immucillin-A (pH 7.5, 25°C) [Singh 2006]; 0.00006 mM for p-tolylthio-immucillin-A (pH 7.5, 25°C) [Singh 2006]; 0.000335 mM for phenylthio-immucillin-A (pH 7.5, 25°C) [Singh 2006]; 0.001 mM for methylthio-immucillin-A (pH 7.5, 25°C) [Singh 2006]; 0.0000034 mM for (3R,4S)-4-butyl-1-[(9-deazaadenin-9-yl)methyl]-3-hydroxypyrrolidine (in 100 mM HEPES, pH 7.4, 50 mM KCl, at 25°C) [Longshaw 2010]; 0.000009 mM for (+/-)-trans-4-butyl-1-[(9-deazaadenin-9-yl)methyl]-3-hydroxypyrrolidine (in 100 mM HEPES, pH 7.4, 50 mM KCl, at 25°C) [Longshaw 2010]; 0.000013 mM for (+/-)-trans-4-cyclopentyl-1-[(9-deazaadenin-9-yl)methyl]-3-hydroxypyrrolidine (in 100 mM HEPES, pH 7.4, 50 mM KCl, at 25°C) [Longshaw 2010]
Ki in Escherichia coli: 0.00003 mM for (+/-)-trans-1-[(9-deazaadenin-9-yl)methyl]-3-hydroxy-4-phenylpyrrolidine (in 100 mM HEPES, pH 7.4, 50 mM KCl, at 25°C) [Longshaw 2010]; 0.000047 mM for (+/-)-trans-1-[(9-deazaadenin-9-yl)methyl]-3-hydroxy-4-isobutylpyrrolidine (in 100 mM HEPES, pH 7.4, 50 mM KCl, at 25°C) [Longshaw 2010]; 0.000054 mM for (+/-)-trans-4-[3-(benzylthio)propyl]-1-[(9-deazaadenin-9-yl)-methyl]-3-hydroxypyrrolidine (in 100 mM HEPES, pH 7.4, 50 mM KCl, at 25°C) [Longshaw 2010]; 0.000059 mM for (+/-)-trans-4-(cyclohexylmethyl)-1-[(9-deaza-adenin-9-yl)methyl]-3-hydroxypyrrolidine (in 100 mM HEPES, pH 7.4, 50 mM KCl, at 25°C) [Longshaw 2010]; 0.000063 mM for (+/-)-trans-4-cyclopropyl-1-[(9-deazaadenin-9-yl)methyl]-3-hydroxypyrrolidine (in 100 mM HEPES, pH 7.4, 50 mM KCl, at 25°C) [Longshaw 2010]; 0.000064 mM for (+/-)-trans-4-(1-benzyl-1H-1,2,3-triazol-4-yl)-1-[(9-deazaadenin-9-yl)methyl]-3-hydroxypyrrolidine (in 100 mM HEPES, pH 7.4, 50 mM KCl, at 25°C) [Longshaw 2010]; 0.00031 mM for (3R,4S)-1-[(9-deazaadenin-9-yl)methyl]-4-ethyl-3-hydroxypyrrolidine (in 100 mM HEPES, pH 7.4, 50 mM KCl, at 25°C) [Longshaw 2010]; 0.00035 mM for (+/-)-trans-4-allyl-1-[(9-deazaadenin-9-yl)methyl]-3-hydroxypyrrolidine (in 100 mM HEPES, pH 7.4, 50 mM KCl, at 25°C) [Longshaw 2010]; 0.00039 mM for (+/-)-trans-1-[(9-deazaadenin-9-yl)methyl]-4-ethynyl-3-hydroxypyrrolidine (in 100 mM HEPES, pH 7.4, 50 mM KCl, at 25°C) [Longshaw 2010]; 0.00065 mM for (+/-)-trans-1-[(9-deazaadenin-9-yl)methyl]-3-hydroxy-4-vinylpyrrolidine (in 100 mM HEPES, pH 7.4, 50 mM KCl, at 25°C) [Longshaw 2010]; 0.0007 mM for (+/-)-trans-1-[(9-deazaadenin-9-yl)methyl]-3-hydroxy-4-(penta-3-yl)pyrrolidine (in 100 mM HEPES, pH 7.4, 50 mM KCl, at 25°C) [Longshaw 2010]; 0.00084 mM for (+/-)trans-1-[(9-deazaadenin-9-yl)methyl]-4-ethyl-3-hydroxypyrrolidine (in 100 mM HEPES, pH 7.4, 50 mM KCl, at 25°C) [Longshaw 2010]; 0.0018 mM for (+/-)-cis-1-[(9-deazaadenin-9-yl)methyl]-4-ethyl-3-hydroxypyrrolidine (in 100 mM HEPES, pH 7.4, 50 mM KCl, at 25°C) [Longshaw 2010]; 0.002 mM for (+/-)-trans-1-[(9-deazaadenin-9-yl)methyl]-3-hydroxy-4-(1H-1,2,3-triazol-4-yl)pyrrolidine (in 100 mM HEPES, pH 7.4, 50 mM KCl, at 25°C) [Longshaw 2010]; 0.000000002 mM for (3R,4S)-1-[(9-deazaadenin-9-yl)methyl]3-hydroxy-4-methylthiomethylpyrrolidine (pH and temperature not specified in the publication) [Clinch 2012]; 0.00000008 mM for (1S)-1-(9-deazaadenin-9-yl)-1,4-dideoxy-1,4-imino-5-methylthio-D-ribitol (pH and temperature not specified in the publication) [Clinch 2012]
Ki in Escherichia coli: 0.00000023 mM for (2R)-2-[[(4-amino-5H-pyrrolo[3,2-d]pyrimidin-7-yl)methyl]amino]-3-[(hydroxymethyl)sulfanyl]propan-1-ol (pH and temperature not specified in the publication) [Clinch 2012]; 0.00000036 mM for 2-[[(4-amino-5H-pyrrolo[3,2-d]pyrimidin-7-yl)methyl]amino]-3-(methylsulfanyl)propan-1-ol (pH and temperature not specified in the publication) [Clinch 2012]; 0.0000008 mM for (2R,3S)-2-[[(4-amino-5H-pyrrolo[3,2-d]pyrimidin-7-yl)methyl]amino]-4-(methylsulfanyl)butane-1,3-diol (pH and temperature not specified in the publication) [Clinch 2012]; 0.0000011 mM for (2S)-2-[[(4-amino-5H-pyrrolo[3,2-d]pyrimidin-7-yl)methyl]amino]-3-[(hydroxymethyl)sulfanyl]propan-1-ol (pH and temperature not specified in the publication) [Clinch 2012]; 0.0000017 mM for (2R)-2-[[(4-amino-5H-pyrrolo[3,2-d]pyrimidin-7-yl)methyl]amino]-3-(methylsulfanyl)propan-1-ol (pH and temperature not specified in the publication) [Clinch 2012]; 0.0000021 mM for (2S,3S)-2-[[(4-amino-5H-pyrrolo[3,2-d]pyrimidin-7-yl)methyl]amino]-4-(methylsulfanyl)butane-1,3-diol (pH and temperature not specified in the publication) [Clinch 2012]; 0.0000039 mM for (2S,3R)-2-[[(4-amino-5H-pyrrolo[3,2-d]pyrimidin-7-yl)methyl]amino]-4-(methylsulfanyl)butane-1,3-diol (pH and temperature not specified in the publication) [Clinch 2012]; 0.0000058 mM for 2-[[(4-amino-5H-pyrrolo[3,2-d]pyrimidin-7-yl)methyl]amino]-2-[(methylsulfanyl)methyl]propane-1,3-diol (pH and temperature not specified in the publication) [Clinch 2012]; 0.000009 mM for (2S,3R)-N-[(4-amino-5H-pyrrolo[3,2-d]pyrimidin-7-yl)methyl]-3,4-dihydroxy-2-[(methylsulfanyl)methyl]butan-1-aminium trifluoroacetate (pH and temperature not specified in the publication) [Clinch 2012]; 0.00001 mM for (2R,3R)-2-[[(4-amino-5H-pyrrolo[3,2-d]pyrimidin-7-yl)methyl]amino]-4-(methylsulfanyl)butane-1,3-diol (pH and temperature not specified in the publication) [Clinch 2012]; 0.00004 mM for (2S)-1-[[(4-amino-5H-pyrrolo[3,2-d]pyrimidin-7-yl)methyl]amino]-3-(methylsulfanyl)propan-2-ol (pH and temperature not specified in the publication) [Clinch 2012]; 0.000202 mM for (2S,3R)-1-[[(4-amino-5H-pyrrolo[3,2-d]pyrimidin-7-yl)methyl](methyl)amino]-4-(methylsulfanyl)butane-2,3-diol (pH and temperature not specified in the publication) [Clinch 2012]; 0.000401 mM for (2R,3R)-2-([[(4-amino-5H-pyrrolo[3,2-d]pyrimidin-7-yl)methyl](methyl)amino]methyl)-4-(methylsulfanyl)butane-1,3-diol (pH and temperature not specified in the publication) [Clinch 2012]; 0.00172 mM for (2S)-2-[[(1S)-1-(4-amino-5H-pyrrolo[3,2-d]pyrimidin-7-yl)-2-hydroxyethyl]amino]-3-(methylsulfanyl)propan-1-ol (pH and temperature not specified in the publication) [Clinch 2012]
Ki in Escherichia coli: 0.0023 mM for (2R,3S)-4-[[(4-amino-5H-pyrrolo[3,2-d]pyrimidin-7-yl)methyl](methyl)amino]-3-[(methylsulfanyl)methyl]butane-1,2-diol (pH and temperature not specified in the publication) [Clinch 2012]; 0.0000000003 mM for (3R,4S)-4-(1-butylthiomethyl)-1-[(9-deaza-adenin-9-yl)methyl]-3-hydroxypyrrolidine (pH and temperature not specified in the publication) [Wang 2012]
IC50 in Escherichia coli: 0.00002 mM for S-formycinylhomocysteine (in 50 mM potassium phosphate buffer, pH 7.0, at 37°C) [Della Ragione 1985]; 0.00006 mM for 5'-Methylthioformycin (in 50 mM potassium phosphate buffer, pH 7.0, at 37°C) [Della Ragione 1985]; 0.0004 mM for 5'-Chloroformycin (in 50 mM potassium phosphate buffer, pH 7.0, at 37°C) [Della Ragione 1985]; 0.0018 mM for S-8-aza-adenosyl-L-homocysteine (in 50 mM potassium phosphate buffer, pH 7.0, at 37°C) [Della Ragione 1985]; 0.0032 mM for S-Tubercidinylhomocysteine (in 50 mM potassium phosphate buffer, pH 7.0, at 37°C) [Della Ragione 1985]; 0.0077 mM for 5'-methylthiotubercidin (in 50 mM potassium phosphate buffer, pH 7.0, at 37°C) [Della Ragione 1985]; 0.013 mM for 5'-isobutylthio-3-deaza-adenosine (in 50 mM potassium phosphate buffer, pH 7.0, at 37°C) [Della Ragione 1985]; 0.02 mM for S-N6-dimethyl-3-deaza-adenosyl-L-homocysteine (in 50 mM potassium phosphate buffer, pH 7.0, at 37°C) [Della Ragione 1985]; 0.024 mM for sinefungin (in 50 mM potassium phosphate buffer, pH 7.0, at 37°C) [Della Ragione 1985]; 0.069 mM for S-adenosyl-L-homocysteine sulfoxide (in 50 mM potassium phosphate buffer, pH 7.0, at 37°C) [Della Ragione 1985]; 0.079 mM for 5'-methylthio-3-deaza-adenosine (in 50 mM potassium phosphate buffer, pH 7.0, at 37°C) [Della Ragione 1985]; 0.094 mM for 5'-n-butylthioinosine (in 50 mM potassium phosphate buffer, pH 7.0, at 37°C) [Della Ragione 1985]; 0.132 mM for 5'-Isobutylthioinosine (in 50 mM potassium phosphate buffer, pH 7.0, at 37°C) [Della Ragione 1985]; 0.216 mM for adenine (in 50 mM potassium phosphate buffer, pH 7.0, at 37°C) [Della Ragione 1985]; 0.00013 mM for 5'-(4-nitrophenyl)thioadenosine (in 50 mM potassium phosphate (pH 7.0), at 37°C) [Cornell 1996b]; 0.0002 mM for 5'-(4-chlorophenyl)thioadenosine (in 50 mM potassium phosphate (pH 7.0), at 37°C) [Cornell 1996b]; 0.00022 mM for 5'-(4-iodophenyl)thioadenosine (in 50 mM potassium phosphate (pH 7.0), at 37°C) [Cornell 1996b]; 0.00037 mM for 5'-(4-aminophenyl)thioadenosine (in 50 mM potassium phosphate (pH 7.0), at 37°C) [Cornell 1996b]; 0.00058 mM for 5'-propylthioadenosine (in 50 mM potassium phosphate (pH 7.0), at 37°C) [Cornell 1996b]; 0.00068 mM for 5'-butylthioadenosine (in 50 mM potassium phosphate (pH 7.0), at 37°C) [Cornell 1996b]; 0.00074 mM for 5'-isobutylthioadenosine (in 50 mM potassium phosphate (pH 7.0), at 37°C) [Cornell 1996b]; 0.00085 mM for 5'-(4-bromophenyl)thioadenosine (in 50 mM potassium phosphate (pH 7.0), at 37°C) [Cornell 1996b]
IC50 in Escherichia coli: 0.00088 mM for 5'-phenylthioadenosine (in 50 mM potassium phosphate (pH 7.0), at 37°C) [Cornell 1996b]; 0.0009 mM for 5'-ethylthioadenosine (in 50 mM potassium phosphate (pH 7.0), at 37°C) [Cornell 1996b]; 0.0009 mM for 5'-(4-fluorophenyl)thioadenosine (in 50 mM potassium phosphate (pH 7.0), at 37°C) [Cornell 1996b]; 0.001 mM for 5'-methylthioadenosine (in 50 mM potassium phosphate (pH 7.0), at 37°C) [Cornell 1996b]; 0.0011 mM for 5'-Isopropylthioadenosine (in 50 mM potassium phosphate (pH 7.0), at 37°C) [Cornell 1996b]; 0.002-4 mM for S-adenosyl-L-homocysteine (in 50 mM potassium phosphate (pH 7.0), at 37°C) [Cornell 1996b]; 0.0033 mM for 5'-methylthiotubercidin (in 50 mM potassium phosphate (pH 7.0), at 37°C) [Cornell 1996b]; 0.0045 mM for 5'-Methylselenoadenosine (in 50 mM potassium phosphate (pH 7.0), at 37°C) [Cornell 1996b]; 0.0047 mM for 5'-purinothioadenosine (in 50 mM potassium phosphate (pH 7.0), at 37°C) [Cornell 1996b]; 0.0068 mM for 5'-dimethylthioadenosine (in 50 mM potassium phosphate (pH 7.0), at 37°C) [Cornell 1996b]; 0.0098 mM for 5'-Chloroadenosine (in 50 mM potassium phosphate (pH 7.0), at 37°C) [Cornell 1996b]; 0.027 mM for carbocyclic 5'-methylthioadenosine (in 50 mM potassium phosphate (pH 7.0), at 37°C) [Cornell 1996b]; 0.03 mM for 5'-methylthioinosine (in 50 mM potassium phosphate (pH 7.0), at 37°C) [Cornell 1996b]; 0.057 mM for Formycin A (in 50 mM potassium phosphate (pH 7.0), at 37°C) [Cornell 1996b]; 0.305 mM for adenine (in 50 mM potassium phosphate (pH 7.0), at 37°C) [Cornell 1996b]

References:
[Walker 1975] Walker, R.D.; Duerre, J.A. S-Adenosylhomocysteine metabolism in various species (1975), Can. J. Biochem., 53, 312-319.
[Duerre 1962] Duerre, J.A. A hydrolytic nucleosidase acting on S-adenosylhomocysteine and on 5'-methylthioadenosine (1962), J. Biol. Chem., 237, 3737-3741.
[Ferro 1976] Ferro, A.J.; Barrett, A.; Shapiro, S.K. Kinetic properties and the effect of substrate analogues on 5'-methylthioadenosine nucleosidase from Escherichia coli (1976), Biochim. Biophys. Acta, 438, 487-494.
[Duerre 1971] Duerre, J.A. S-Adenosylhomocysteine nucleosidase (Escherichia coli) (1971), Methods Enzymol., 17, 411-415.
[Della Ragione 1985] Della Ragione, F.; Porcelli, M.; Carteni-Farina, M.; Zappia, V. Escherichia coli S-adenosylhomocysteine/5'-methylthioadenosine nucleosidasepurification, substrate specificity and mechanisms of action (1985), Biochem. J., 232, 335-341.
[Cornell 1996a] Cornell, K.A.; Winter, R.W.; Tower, P.A.; Riscoe, M.K. Affinity purification of 5-methylthioadenosine kinase and 5-methylthioribose/S-adenosylhomocysteine nucleosidase from Klebsiella pneumoniae (1996), Biochem. J., 317, 285-290.
[Cornell 1996b] Cornell, K.A.; Swarts, W.E.; Barry, R.D.; Riscoe, M.K. Characterization of recombinant Escherichia coli 5'-methylthioadenosine/S-adenosylhomocysteine nucleosidase: Analysis of enzymatic activity and substrate specificity (1996), Biochem. Biophys. Res. Commun., 228, 724-732.
[Allart 1998] Allart, B.; Gatel, M.; Guillerm, D.; Guillerm, G. The catalytic mechanism of adenosylhomocysteine/methylthioadenosine nucleosidase from Escherichia coli (1998), Eur. J. Biochem., 256, 155-162.
[Cornell 1998] Cornell, K.A.; Riscoe, M.K. Cloning and expression of Escherichia coli 5'-methylthioadenosine/S-adenosylhomocysteine nucleosidase: Identification of the pfs gene product (1998), Biochim. Biophys. Acta, 1396, 8-14.
[Allart 1999] Allart, B.; Guillerm, D.; Guillerm, G. On the catalytic mechanism of adenosylhomocysteine/methylthioadenosine nucleosidase from E. coli (1999), Nucleosides Nucleotides, 18, 861-862.
[Lee 2003] Lee, J.E.; Cornell, K.A.; Riscoe, M.K.; Howell, P.L. Structure of Escherichia coli 5'-methylthioadenosine/S-adenosylhomocysteine nucleosidase inhibitor complexes provide insight into the conformational changes required for substrate binding and catalysis (2003), J. Biol. Chem., 278, 8761-8770.
[Lee 2004] Lee, J.E.; Settembre, E.C.; Cornell, K.A.; Riscoe, M.K.; Sufrin, J.R.; Ealick, S.E.; Howell, P.L. Structural comparison of MTA phosphorylase and MTA/AdoHcy nucleosidase explains substrate preferences and identifies regions exploitable for inhibitor design (2004), Biochemistry, 43, 5159-5169.
[Lee 2005a] Lee, J.E.; Luong, W.; Huang, D.J.; Cornell, K.A.; Riscoe, M.K.; Howell, P.L. Mutational analysis of a nucleosidase involved in quorum-sensing autoinducer-2 biosynthesis (2005), Biochemistry, 44, 11049-11057.
[Singh 2005a] Singh, V.; Lee, J.E.; Nunez, S.; Howell, P.L.; Schramm, V.L. Transition state structure of 5'-methylthioadenosine/S-adenosylhomocysteine nucleosidase from Escherichia coli and its similarity to transition state analogues (2005), Biochemistry, 44, 11647-11659.
[Singh 2005b] Singh, V.; Evans, G.B.; Lenz, D.H.; Mason, J.M.; Clinch, K.; Mee, S.; Painter, G.F.; Tyler, P.C.; Furneaux, R.H.; Lee, J.E.; Howell, P.L.; Schramm, V.L. Femtomolar transition state analogue inhibitors of 5'-methylthioadenosine/S-adenosylhomocysteine nucleosidase from Escherichia coli (2005), J. Biol. Chem., 280, 18265-18273.
[Lee 2005b] Lee, J.E.; Smith, G.D.; Horvatin, C.; Huang, D.J.; Cornell, K.A.; Riscoe, M.K.; Howell, P.L. Structural snapshots of MTA/AdoHcy nucleosidase along the reaction coordinate provide insights into enzyme and nucleoside flexibility during catalysis (2005), J. Mol. Biol., 352, 559-574.
[Dorgan 2006] Dorgan, K.M.; Wooderchak, W.L.; Wynn, D.P.; Karschner, E.L.; Alfaro, J.F.; Cui, Y.; Zhou, Z.S.; Hevel, J.M. An enzyme-coupled continuous spectrophotometric assay for S-adenosylmethionine-dependent methyltransferases (2006), Anal. Biochem., 350, 249-255.
[Singh 2006] Singh, V.; Shi, W.; Almo, S.C.; Evans, G.B.; Furneaux, R.H.; Tyler, P.C.; Painter, G.F.; Lenz, D.H.; Mee, S.; Zheng, R.; Schramm, V.L. Structure and inhibition of a quorum sensing target from Streptococcus pneumoniae (2006), Biochemistry, 45, 12929-12941.
[Guianvarch 2006] Guianvarch, D.; Drujon, T.; Leang, T.E.; Courtois, F.; Ploux, O. Identification of new inhibitors of E. coli cyclopropane fatty acid synthase using a colorimetric assay (2006), Biochim. Biophys. Acta, 1764, 1381-1388.
[Siu 2008b] Siu, K.K.; Lee, J.E.; Smith, G.D.; Horvatin-Mrakovcic, C.; Howell, P.L. Structure of Staphylococcus aureus 5-methylthioadenosine/S-adenosylhomocysteine nucleosidase (2008), Acta Crystallogr. Sect. F, 64, 343-350.
[Siu 2011] Siu, K.K.; Asmus, K.; Zhang, A.N.; Horvatin, C.; Li, S.; Liu, T.; Moffatt, B.; Woods, V.L.; Howell, P.L. Mechanism of substrate specificity in 5-methylthioadenosine/S-adenosylhomocysteine nucleosidases (2011), J. Struct. Biol., 173, 86-98.
[Longshaw 2010] Longshaw, A.I.; Adanitsch, F.; Gutierrez, J.A.; Evans, G.B.; Tyler, P.C.; Schramm, V.L. Design and synthesis of potent sulfur-free transition state analogue inhibitors of 5'-methylthioadenosine nucleosidase and 5'-methylthioadenosine phosphorylase (2010), J. Med. Chem., 53, 6730-6746.
[Parveen 2011] Parveen, N.; Cornell, K.A. Methylthioadenosine/S-adenosylhomocysteine nucleosidase, a critical enzyme for bacterial metabolism (2011), Mol. Microbiol., 79, 7-20.
[Clinch 2012] Clinch, K.; Evans, G.B.; Froehlich, R.F.; Gulab, S.A.; Gutierrez, J.A.; Mason, J.M.; Schramm, V.L.; Tyler, P.C.; Woolhouse, A.D. Transition state analogue inhibitors of human methylthioadenosine phosphorylase and bacterial methylthioadenosine/S-adenosylhomocysteine nucleosidase incorporating acyclic ribooxacarbenium ion mimics (2012), Bioorg. Med. Chem., 20, 5181-5187.
[Wang 2012] Wang, S.; Lim, J.; Thomas, K.; Yan, F.; Angeletti, R.H.; Schramm, V.L. A complex of methylthioadenosine/S-adenosylhomocysteine nucleosidase, transition state analogue, and nucleophilic water identified by mass spectrometry (2012), J. Am. Chem. Soc., 134, 1468-1470.
[Han 2017] Han, T.; Li, Y.; Shan, Q.; Liang, W.; Hao, W.; Li, Y.; Tan, X.; Gu, J. Characterization of S-adenosylhomocysteine/Methylthioadenosine nucleosidase on secretion of AI-2 and biofilm formation of Escherichia coli (2017), Microb. Pathog., 108, 78-84 .